# acyl-CoA:beta-D-galactoside 6-acetyltransferase
KEGG reaction R02616

Equation:
Acetyl-CoA + beta-D-Galactoside <=> CoA + 6-Acetyl-beta-D-galactoside

Compounds:
- CoA (C00010, C21H36N7O16P3S)
- Acetyl-CoA (C00024, C23H38N7O17P3S)
- beta-D-Galactoside (C00602, C6H11O6R)
- 6-Acetyl-beta-D-galactoside (C03773, C8H13O7R)

Substrate-product pairs:
- CoA / Acetyl-CoA (RC00004)
- beta-D-Galactoside / 6-Acetyl-beta-D-galactoside (RC00041)

Enzymes:
- galactoside O-acetyltransferase (EC 2.3.1.18)

Cross-references:
- RHEA: 15716
